Blood Glucose
Canis lupus familiaris, Comparative Toxicogenomics Database, MeSH D001786

Interactions in context:
- SCT protein results in decreased abundance of Blood Glucose (PMID 2418308)

Effects on cell and tissue processes:
- [cyclocreatine results in decreased glucose homeostasis] which results in decreased abundance of Blood Glucose, in Serum (PMID 34411581)
